DMT transporter (SEED subsystem)

Functional roles, each with the reactions it catalyses.

FolM Alternative dihydrofolate reductase 1
  rxn00686: NADP + Tetrahydrofolate <=> NADPH + H+ + Dihydrofolate
  rxn01602: NADP + Dihydrofolate <=> NADPH + H+ + Folate
Dihydroneopterin aldolase (EC 4.1.2.25)
  rxn02504: Dihydroneopterin <=> Glycolaldehyde + 6-hydroxymethyl dihydropterin
Dihydropteroate synthase (EC 2.5.1.15)
  rxn02200: ABEE + 6-hydroxymethyl dihydropterin <=> H2O + Dihydropteroate
  rxn02201: ABEE + 2-Amino-4-hydroxy-6-hydroxymethyl-7-8-dihydropteridinediphosphate => PPi + Dihydropteroate
2-amino-4-hydroxy-6-hydroxymethyldihydropteridine pyrophosphokinase (EC 2.7.6.3)
  rxn02503: ATP + 6-hydroxymethyl dihydropterin <=> AMP + H+ + 2-Amino-4-hydroxy-6-hydroxymethyl-7-8-dihydropteridinediphosphate

Class: Experimental Subsystems > Plant-Prokaryote DOE project